OptFlux repository model iAK692: arsenate detoxification II
Organism: an organism that the file does not name
1 reaction and 1 gene.

1. SP0547, EC 1.20.4.1
   arsenate + reduced-glutathione → arsenite + oxidized-glutathione + H2O  (cytosol)
   Genes: SPLC1_S206750